Organism: Escherichia coli (strain K12 / MC4100 / BW2952)

Member: Phosphoglycerol transferase I, gene mdoB (BWG_4052), UniProt C4ZT42, EC 2.7.8.20
  a phosphatidylglycerol + a membrane-derived-oligosaccharide D-glucose = a 1,2-diacyl-sn-glycerol + a membrane-derived-oligosaccharide 6-(glycerophospho)-D-glucose.
  Location: Cell inner membrane; Multi-pass membrane protein
  Function: Transfers a phosphoglycerol residue from phosphatidylglycerol to the membrane-bound nascent glucan backbones.
  Evidence for the pathway: by sequence model
Member: Glucans biosynthesis protein C, gene mdoC (BWG_0896), UniProt C4ZRY8, EC 2.1.-.-
  Location: Cell membrane; Multi-pass membrane protein
  Function: Necessary for the succinyl substitution of periplasmic glucans. Could catalyze the transfer of succinyl residues from the cytoplasmic side of the membrane to the nascent glucan backbones on the periplasmic side of the membrane.
  Evidence for the pathway: by sequence model
Member: Glucans biosynthesis protein D, gene mdoD (BWG_1250), UniProt C4ZVG4
  Location: Periplasm
  Function: Probably involved in the control of the structural glucose backbone of osmoregulated periplasmic glucans (OPGs).
  Evidence for the pathway: by sequence model
Member: Glucans biosynthesis protein G, gene mdoG (BWG_0897), UniProt C4ZRY9
  Location: Periplasm
  Function: Involved in the biosynthesis of osmoregulated periplasmic glucans (OPGs).
  Evidence for the pathway: by sequence model

Pathway: osmoregulated periplasmic glucan (OPG) biosynthesis (glycan metabolism) in Escherichia coli (strain K12 / MC4100 / BW2952).
